CDC34 (cell division cycle 34, ubiquitin conjugating enzyme)
Homo sapiens, PhosphoSitePlus regulatory sites

Protein type: EC 6.3.2.19; Ligase; UBIQUITIN LIGASE; Ubiquitin conjugating system; Ubiquitin ligase
UniProt: P49427

Modified sites with a known effect (6):
- T162 phosphorylation: KGKDREYtDIIRKQV | domain UQ_con | function: protein degradation; ubiquitination | PMID 27786305
- S203 phosphorylation: APAPDEGsDLFYDDY | function: intracellular localization | PMID 11546811
- S222 phosphorylation: EVEEEADsCFGDDED | function: intracellular localization | PMID 11546811
- S231 phosphorylation: FGDDEDDsGTEES__ | function: intracellular localization | PMID 11546811
- T233 phosphorylation: DDEDDSGtEES____ | function: intracellular localization | PMID 11546811
- S236 phosphorylation: DDSGTEEs_______ | function: intracellular localization | PMID 11546811
